Glycine, serine and threonine metabolism in Homo sapiens
Subsystem of Cardiac mitochondrion model, a genome-scale metabolic model of Homo sapiens. It holds 2 reactions.
The model file names no subsystems; reactions are grouped by the subsystem or pathway that their identifiers have in BiGG, VMH, KEGG or MetaCyc, so a group may be only a fragment of its pathway.

reaction | equation | compartment | EC | gene rule | PMID
Glycine hydroxymethyltransferase  reversible  mitochondrial | ser-L(m) + 5,6,7,8-Tetrahydrofolate <-> Glycine + H2O + 5,10-Methylenetetrahydrofolate | mitochondrion | 2.1.2.1 | - | -
5 aminolevulinate synthase | Glycine + H+ + Succinyl-CoA -> 5-Amino-4-oxopentanoate + CO2 + CoA | mitochondrion | 2.3.1.37 | - | -